Relations of Homo sapiens GFER in HumanCyc, through Pathway Commons
The pairs below are inferred automatically from reactions and complexes. Any citations are for those, not for the pair itself.

GFER catalyses a step that precedes the step catalysed by CAT [PMID 10666617, 12872997]; EPX; GPX1 [PMID 5549561, 8204670]; GPX2 [PMID 8428933]; GPX3 [PMID 3619451, 3668526]; GPX5; GPX6; GPX7 [PMID 22157330]; GPX8; LPO; PRDX1; PRDX2; PXDN; PXDNL; TPO.
GFER controls consumption of R'C(R)SH.
GFER controls production of R'C(R)S-S(R)CR'; hydrogen peroxide.